TLR3: innate immunity interactions
Curated in InnateDB. Organism: Homo sapiens.

- Complex of 3 interactors (physical association). anti bait coimmunoprecipitation, epithelial cell, lung cancer cell line, PMID 22421964
- Complex of 3 interactors (physical association). anti tag coimmunoprecipitation, epithelial cell, embryonic kidney cell line, PMID 21903422
- Complex of 5 interactors (physical association). anti bait coimmunoprecipitation, epithelial cell, lung cancer cell line, PMID 22421964
- Complex of 7 interactors (physical association). affinity chromatography technology, monocyte, peripheral blood mononuclear cell, PMID 21220691
- Complex of 8 interactors (physical association). anti bait coimmunoprecipitation, epithelial cell, lung cancer cell line, PMID 22421964
- IRAK2 physically interacts with TLR3 (physical interaction). anti tag coimmunoprecipitation, kidney cell line, PMID 17878161
- IRF1 interacts with TLR3 (physical association). electrophoretic mobility supershift assay, dendritic cell, monocyte-derived dendritic cell, PMID 12672806; unspecified method, PMID 12672806; affinity chromatography technology, epithelial cell, embryonic kidney cell line, PMID 21220691; chromatin immunoprecipitation assay, monocyte, peripheral blood mononuclear cell, PMID 21220691
- IRF1 interacts with TLR3 (physical association; TLR3 dna). electrophoretic mobility supershift assay, dendritic cell, monocyte-derived dendritic cell, PMID 12672806; unspecified method, PMID 12672806; affinity chromatography technology, epithelial cell, embryonic kidney cell line, PMID 21220691; chromatin immunoprecipitation assay, monocyte, peripheral blood mononuclear cell, PMID 21220691
- IRF2 interacts with TLR3 (physical association; TLR3 dna). electrophoretic mobility supershift assay, dendritic cell, monocyte-derived dendritic cell, PMID 12672806; unspecified method, PMID 12672806
- IRF8 interacts with TLR3 (physical association). affinity chromatography technology, epithelial cell, embryonic kidney cell line, PMID 21220691; chromatin immunoprecipitation assay, monocyte, peripheral blood mononuclear cell, PMID 21220691
- MYD88 interacts with TLR3 (physical association). anti tag coimmunoprecipitation, epithelial cell, embryonic kidney cell line, PMID 27979975
- MYD88 physically interacts with TLR3 (physical interaction). gst pull down, PMID 12646618; pull down, PMID 12646618
- RALBP1 physically interacts with TLR3 (physical interaction). anti tag coimmunoprecipitation, kidney cell line, PMID 16115877
- TICAM1 physically interacts with TLR3 (physical interaction). two hybrid, PMID 14519765; anti tag coimmunoprecipitation, kidney cell line, PMID 14982987; anti tag coimmunoprecipitation, kidney cell line, PMID 12471095; two hybrid, PMID 12539043; anti tag coimmunoprecipitation, kidney cell line, PMID 12539043
- TLR3 interacts with CD14 (physical association; CD14 dna). anti tag coimmunoprecipitation, epithelial cell, embryonic kidney cell line, PMID 21078886
- TLR3 interacts with NEU1 (physical association). coimmunoprecipitation, epithelial cell, embryonic kidney cell line, PMID 19430901
- TLR3 interacts with PIK3R1 (physical association). anti tag coimmunoprecipitation, PMID 16858407; anti bait coimmunoprecipitation, PMID 16858407; affinity chromatography technology, PMID 15502848
- TLR3 interacts with SCARF1 (physical association). anti tag coimmunoprecipitation, epithelial cell, embryonic kidney cell line, PMID 25641411
- TLR3 interacts with SRC (physical association). anti tag coimmunoprecipitation, PMID 16858407
- TLR3 interacts with UNC93B1 (physical association). anti tag coimmunoprecipitation, epithelial cell, embryonic kidney cell line, PMID 22164301
- TLR3 physically interacts with MAP3K7 (physical interaction). anti tag coimmunoprecipitation, kidney cell line, PMID 12609980; anti tag coimmunoprecipitation, kidney cell line, PMID 16115877
- TLR3 physically interacts with TAB3 (physical interaction). anti tag coimmunoprecipitation, kidney cell line, PMID 12609980
- TMED7 physically interacts with TLR3 (physical interaction). two hybrid, PMID 14519765
- TRAF6 physically interacts with TLR3 (physical interaction). anti tag coimmunoprecipitation, kidney cell line, PMID 12609980; anti tag coimmunoprecipitation, kidney cell line, PMID 16115877